azalanstat
Homo sapiens, Comparative Toxicogenomics Database, MeSH C082410

Effects on cell and tissue processes:
- azalanstat results in decreased cell cycle, in Umbilical Veins, Endothelial Cells (PMID 17432820)
